Streptococcal infection
KEGG disease H00333
Category: Bacterial infectious disease

Streptococci are gram-positive bacteria. Among the beta-hemolytic streptococci, Streptococcus pyogenes (Group A streptococci, GAS) and Streptococcus agalactiae (Group B streptococci, GBS) are major human pathogens. GAS causes over 600 million cases of infections each year, ranging from mild pharyngitis to severe streptococcal toxic shock-like syndrome (STSS), and GBS causes neonatal invasive infections including sepsis, pneumonia, and meningitis.

Pathogens
  Streptococcus pyogenes
  Streptococcus agalactiae
  pore-forming toxin
  pore-forming toxin
  superantigen
  ADP-ribosyltransferase SpyA

Drugs
  Clindamycin phosphate
  Clindamycin palmitate hydrochloride
  Clindamycin hydrochloride

Subgroups
  Group A streptococcal pharyngitis
  Invasive streptococcal disease
  Necrotizing fasciitis
  Scarlet fever
  Erysipelas

Classification
  Human diseases in ICD-11 classification > 01 Certain infectious or parasitic diseases > Certain staphylococcal or streptococcal diseases > 1B51  Streptococcal pharyngitis
  Human diseases in ICD-11 classification > 01 Certain infectious or parasitic diseases > Certain staphylococcal or streptococcal diseases > 1B53  Meningitis due to Streptococcus
  Human diseases in ICD-11 classification > 12 Diseases of the respiratory system > Lung infections > CA40  Pneumonia
  Genome-based classification of infectious diseases > Bacterial infections > Infections caused by Gram-positive bacteria

Cross-references
  ICD-11: 1B51 1B53 CA40.07
  MeSH: D013290

References
  Cole JN et al. Molecular insight into invasive group A streptococcal disease. Nat Rev Microbiol 9:724-36 (2011) PMID:21921933 [description]
  Lynskey NN et al. New understandings in Streptococcus pyogenes. Curr Opin Infect Dis 24:196-202 (2011) PMID:21415743 [description]
  Melin P. Neonatal group B streptococcal disease: from pathogenesis to preventive strategies. Clin Microbiol Infect 17:1294-303 (2011) PMID:21672083 [description]
